Relations of Saccharomyces cerevisiae 1-phosphatidyl-1D-myo-inositol in KEGG, through Pathway Commons
Pathway Commons derived these pairs by rule from the database's reactions. Any PMIDs belong to those reactions, and may not test the pair.

1-phosphatidyl-1D-myo-inositol is produced from 1-acyl-sn-glycero-3-phospho-D-myo-inositol [PMID 18094042, 18772128]; acyl-CoA [PMID 18094042, 18772128].